ptpn21 (ZFIN:ZDB-GENE-080102-4)
Organism: Danio rerio
Type: Gene Ontology causal activity model

Annotated activities:
- ptpn21 acts causally upstream of or within somitogenesis [mutant phenotype: PMID 17893246]
- ptpn21 acts causally upstream of or within epithelial to mesenchymal transition [direct assay: PMID 17893246]
- ptpn21 acts causally upstream of or within heart morphogenesis [mutant phenotype: PMID 17893246]